L1CAM (Homo sapiens): relations recorded in PhosphoSitePlus

L1CAM has its phosphorylation controlled by CSNK2A1 [PMID 8592152, 17151951, 17253643, 19720049, 20335502, 20886841 and 1 more]; EPHB2 [PMID 19720049, 29109170, 31640849]; MAPK1 [PMID 10608864, 17151951, 18669648, 20068231, 21080252, 21712546 and 3 more]; PRKCA [PMID 19720049, 20335502]; SRC [PMID 9570805, 9651214, 12082080, 19720049, 25884760, 29109170].
L1CAM has its state changed by CSNK2A1 [PMID 8592152, 17151951, 17253643, 19720049, 20335502, 20886841 and 1 more]; EPHB2 [PMID 9089215, 18171935, 19720049, 29109170, 31640849]; MAPK1 [PMID 10608864, 10818153, 17151951, 18669648, 20068231, 21080252 and 4 more].